# Inhibition of Apoptosis
Organism: Homo sapiens
SIGNOR pathway: SIGNOR-IOA

Apoptosis needs to be tightly regulated. Survival signals such as growth factors activates pathways that inhibit pro-apoptotic proteins and activates anti-apoptotic factors.

Causal relations, from stimulus to outcome:
1. CASP7 (Caspase-7) is a component of Caspase 7 complex (complex); regulator modified by cleavage:Asp206.
  Evidence (PMID 11701129): The quaternary structure of caspase-7 comprises two closely associated heterodimers, with each heterodimer consisting of a large and a small subunit.
2. TNF (Tumor necrosis factor) [extracellular] up-regulates the activity of TNFRSF1A [receptor] by binding.
  Evidence (PMID 11502070; Homo sapiens): Binding of tnf to the extracellular domain of tnfrsf1a leads to homotrimerization.
  Evidence (PMID 10634209; Homo sapiens): TNF-induced apoptosis is mediated primarily through the activation of type I receptors
  Evidence (PMID 23070005; Homo sapiens): For TNFR1, the cytokine TNFα binds to the receptor and triggers its trimerization, which leads to the assembly of the receptor complex and initiation of signaling.
3. Survival Factors (stimulus) [extracellular] down-regulates BAD (indirect).
  Evidence (PMID 9346240; Homo sapiens, neuron): Akt Phosphorylation of BAD Couples Survival Signals to the Cell-Intrinsic Death MachineryAkt phosphorylates BAD in vitro and in vivo, and blocks the BAD-induced death of primary neurons in a site-specific manner.
4. Survival Factors (stimulus) [extracellular] up-regulates the activity of GRB2 (indirect).
  Evidence (PMID 19282669): Activation of receptor tyrosine kinases (RTKs) or G protein-coupled receptors (GPCRs) by growth factors or mitogens leads to the recruitment of an adaptor protein Grb2 (growth factor receptor bound protein) and the guanine nucleotide exchange factor (SOS). The SOS activates Ras to recruit and activate Raf at the plasma membrane by phosphorylation at multiple sites. MEK1/2 is which then phosphorylated at two serine residues that subsequently phosphorylates ERK1/2 on both threonine and tyrosine. Activated ERK1/2 phosphorylates RSK and both RSK and ERK translocate to the nucleus where they activates multiple transcription factors ultimately resulting in effector protein synthesis and causing changes in cell proliferation and survival. ERK phosphorylation of MEK and possibly Raf can inactivate the pathway at those steps creating a negative feedback loop.
5. XIAP (E3 ubiquitin-protein ligase XIAP) destabilizes CASP9 by binding.
  Evidence (PMID 12620238; in vitro): This paper reports the crystal structure of caspase-9 in an inhibitory complex with the third baculoviral iap repeat (bir3) of xiap at 2.4 a resolution. X-linked inhibitor-of-apoptosis protein (xiap) interacts with caspase-9 and inhibits its activity.
  Evidence (PMID 11242052; Homo sapiens): A conserved XIAP-interaction motif in caspase-9 and Smac/DIABLO regulates caspase activity and apoptosis
  Evidence (PMID 9545235; Homo sapiens, HEK-293 cell): IAPs block apoptotic events induced by caspase-8 and cytochrome c by direct inhibition of distinct caspasesThese findings demonstrate that IAPs can suppress different apoptotic pathways by inhibiting distinct caspases and identify pro-caspase-9 as a new target for IAP-mediated inhibition of apoptosis
6. XIAP destabilizes CASP3 by ubiquitination.
  Evidence (PMID 11447297; Homo sapiens): Xiap promotes the degradation of active-form caspase-3, but not procaspase-3, in living cells. Both the association of XIAP with caspase-3 and the RING finger domain of XIAP were essential for ubiquitination. XIAP promotes the degradation of caspase-3, which enhances its anti-apoptotic effect.
7. XIAP destabilizes CASP7 by binding.
  Evidence (PMID 11583623; in vitro): Xiap is an endogenous inhibitor of caspase-7
  Evidence (PMID 11257231; in vitro): Our crystal structure of the complex between xiap (linker-bir2) and caspase-7 surprisingly revealed that the linker is the major determinant of binding and inhibition for the caspase.
8. XIAP down-regulates the activity of CASP3 by binding.
  Evidence (PMID 10548111; Homo sapiens): The linker region located adjacent to the bir2 domain also participates in the binding of xiap to the effector caspases (-3 and -7).
  Evidence (PMID 11583623; Homo sapiens): Xiap is an endogenous inhibitor of caspase-3
9. AKT (protein family: AKT1, AKT2, AKT3) up-regulates Survival (phenotype) (indirect).
  Evidence (PMID 16288293; Homo sapiens): Akt promotes both cell growth and cell survival by inactivating its downstream substrates including GSK3, BAD, FOXO and TSC2.
10. AKT (protein family) destabilizes FOXO3 [nuclear factor] by phosphorylation at Ser253 (APRRRAVsMDNSNKY), Thr32 (QSRPRSCtWPLQRPE), Ser315 (DFRSRTNsNASTVSG).
  Evidence (PMID 19951971): AKT phosphorylates FOXO3a at three conserved sites (Thr32, Ser253 and Ser315), therefore creating binding sites for the 14-3-3 chaperone proteins and leading to the active export of FOXO3a to the cytoplasm where it is targeted for proteasomal degradation.
11. AKT (protein family) down-regulates the activity of BAD by phosphorylation at Ser118 (GRELRRMsDEFVDSF), Ser99 (PFRGRSRsAPPNLWA).
  Evidence (PMID 9346240; Homo sapiens, neuron): Experiments in this study reveal that akt phosphorylates bad both in vitro and in vivo and that akt-mediated phosphorylation of bad effectively blocks bad induced cell death.[...] In addition, these findings implicate a particular phosphorylation site on bad, serine 136, in the suppression of bad-mediated death by akt.[...]The Phosphorylation of bad may lead to the prevention of cell death via a mechanism that involves the selective association of the phosphorylated forms of bad with 14-3-3 protein isoforms. Akt phosphorylates bad in vitro and in vivo we show that growth factor activation of the pi3'k/akt signaling pathway culminates in the phosphorylation of the bcl-2 family member bad, thereby suppressing apoptosis and promoting cell survival. Akt phosphorylates bad in vitro and in vivo erbb-mediated phosphorylation of bad by akt promotes survival by blocking the interaction of this pro-apoptotic molecule with bcl-2 and bcl-x proteins
12. AKT (protein family) down-regulates the activity of FOXO1 [nuclear factor] by phosphorylation at Ser256 (SPRRRAAsMDNNSKF).
  Evidence (PMID 10377430; in vitro, CV-1 cell): Here we show that the activation of phosphatidylinositol 3 (PI3) kinase by extracellular growth factors induces phosphorylation, nuclear export, and transcriptional inactivation of FKHR1, a member of the FKHR subclass of the forkhead family of transcription factors. Protein kinase B (PKB)/Akt, a key mediator of PI3 kinase signal transduction, phosphorylated recombinant FKHR1 in vitro at threonine-24 and serine-253. Mutants FKHR1(T24A), FKHR1(S253A), and FKHR1(T24A/S253A) were resistant to both PKB/Akt-mediated phosphorylation and PI3 kinase-stimulated nuclear export. These results indicate that phosphorylation by PKB/Akt negatively regulates FKHR1 by promoting export from the nucleus.
13. TNFRSF1A (Tumor necrosis factor receptor superfamily member 1A) [receptor] up-regulates the activity of TRADD by binding.
  Evidence (PMID 7758105; Homo sapiens, HEK-293 cell): We have identified a novel 34 kda protein, designated tradd, that specifically interacts with an intracellular domain of tnfr1 tradd interacts with the death domain of tnfrsf1a to initiate distinct signaling cascades for two of the most important biological activities of tnf, nf-kb activation and programmed cell death tradd, a novel protein that specifically interacts with the death domain of tnfr1 and activates signaling pathways for both of these activities when overexpressed.
  Evidence (PMID 11502070; Homo sapiens): The death domain of tnfrsf1a provides a novel molecular interface that interacts specifically with the death domain of tradd.
14. CASP3 (Caspase-3) up-regulates the activity of CASP9 by cleavage at Asp330 (LRTFDQLdAISSLPT).
  Evidence (PMID 14585074; Homo sapiens): Active caspase-3 itself is able to process its upstream , caspase-8 and caspase-9, establishing a self-amplifying loop of caspase activation
  Evidence (PMID 15657060; Homo sapiens, U-937 cell): In turn, casp3 directs feedback cleavage of casp9 at asp-330 to generate p37 and p10 subunits.
15. CASP3 up-regulates the activity of BAD by cleavage.
  Evidence (PMID 15231831; Homo sapiens, neuron): Casp3 cleaves bad at asp-61. In addition, caspases convert bad(l) into a pro-death fragment that resembles the short splice variant.
16. CASP3 stabilizes NFKBIA by cleavage.
  Evidence (PMID 9367996; in vitro): The cell-death protease cpp32 (caspase-3) in vitro specifically cleaved chicken and human ikappab-alpha at a conserved asp-ser sequence.Therefore, cleavage of I_B-_ by a CPP32-like protease could create what is sometimes called a super-repressor form of I_B-_ (20). That is, cleavage by CPP32 would block the ability of I_B-_ to undergo signal-induced degradation by removing the sites of signal-induced ubiquitination and by likely disrupting the ability of I_B-_ to become phosphorylated at critical Ser residues.
17. CASP3 down-regulates the activity of PARP1 [nuclear factor] by cleavage.
  Evidence (PMID 11907276; Mus musculus, L-929 cell): Caspase-3 cleaves parp-1. During cd95-mediated apoptosis proteolytic inactivation of parp-1 by caspases prevents atp depletion and thereby ensures the execution of the apoptotic process
18. CASP9 (Caspase-9) up-regulates the activity of CASP3 by cleavage.
  Evidence (PMID 9390557; Homo sapiens, HeLa cell): Activated caspase-9 in turn cleaves and activates caspase-3. Mutation of the active site of caspase-9 attenuated the activation of caspase-3 and cellular apoptotic response in vivo, indicating that caspase-9 is the most upstream member of the apoptotic protease cascade.
  Evidence (PMID 15657060; Homo sapiens): Following autoprocessing in the apoptosome, caspase-9 cleaves and activates caspase-3.
19. GRB2 (Growth factor receptor-bound protein 2) up-regulates the activity of SOS1 by relocalization.
  Evidence (PMID 23452850; Mus musculus, embryonic cell line; GRB2 associated guanine nucleotide exchange factor Sos activates Ras through the exchange of GDP for GTP): Interaction domains of sos1/grb2 are finely tuned for cooperative control of embryonic stem cell fate.
  Evidence (PMID 8479541; Homo sapiens; GRB2 associated guanine nucleotide exchange factor Sos activates Ras through the exchange of GDP for GTP): Furthermore, our results indicate that the interaction domains of sos1 and grb2 have evolved so as to bind ligands not with maximal strength but with specificities and affinities that maintain cooperativity. Grb2 binds and activates sos, which then activates ras, and this activates p110 independently of p85.
20. BAD (Bcl2-associated agonist of cell death) down-regulates the activity of BCL2 by relocalization.
  Evidence (PMID 15694340; Homo sapiens, HEK-293 cell): Apoptosis is initiated when Bcl-2 and its prosurvival relatives are engaged by proapoptotic BH3-only proteins via interaction of its BH3 domain with a groove on the Bcl-2-like proteins. These interactions have been considered promiscuous, but our analysis of the affinity of eight BH3 peptides for five Bcl-2-like proteins has revealed that the interactions vary over 10,000-fold in affinity, and accordingly, only certain protein pairs associate inside cells. Bim and Puma potently engaged all the prosurvival proteins comparably. Bad, however, bound tightly to Bcl-2, Bcl-xL, and Bcl-w but only weakly to A1 and not to Mcl-1.
21. FOXO3 (Forkhead box protein O3) [nuclear factor] increases the expression of BCL2L11 by transcriptional regulation (indirect).
  Evidence (PMID 12913110; Homo sapiens): In addition, we find that FKHRL1 (FOXO3a) directly activates the bim promoter via two conserved FOXO binding sites and that mutation of these sites abolishes bim promoter activation after NGF withdrawal.
22. FOXO3 [nuclear factor] up-regulates Apoptosis (phenotype) (indirect).
  Evidence (PMID 14976264; Homo sapiens, HEK-293 cell): Sirt1 inhibited foxo3's ability to induce cell death.
23. FOXO1 (Forkhead box protein O1) [nuclear factor] increases the expression of BCL2L11 by transcriptional regulation (indirect).
  Evidence (PMID 12913110; Homo sapiens): FOXO transcription factors directly activate bim gene expression and promote apoptosis in sympathetic neurons.
24. BCL2L11 (Bcl-2-like protein 11) down-regulates BCL2 by binding.
  Evidence (PMID 15694340; Homo sapiens): Bim can induce apoptosis by interacting with anti-apoptotic members of the bcl2 family, including bcl2, bcl-xl and mcl-1.. Bim binds prosurvival proteins comparably. The members that promote cell survival, including mammalian bcl-2, bcl-xl,bcl-w, mcl-1, and a1
25. BCL2L11 down-regulates the activity of BCL2 by binding.
  Evidence (PMID 15694340; Homo sapiens, HEK-293 cell): Apoptosis is initiated when Bcl-2 and its prosurvival relatives are engaged by proapoptotic BH3-only proteins via interaction of its BH3 domain with a groove on the Bcl-2-like proteins. These interactions have been considered promiscuous, but our analysis of the affinity of eight BH3 peptides for five Bcl-2-like proteins has revealed that the interactions vary over 10,000-fold in affinity, and accordingly, only certain protein pairs associate inside cells. Bim and Puma potently engaged all the prosurvival proteins comparably. Bad, however, bound tightly to Bcl-2, Bcl-xL, and Bcl-w but only weakly to A1 and not to Mcl-1.
  Evidence (PMID 18498746; Homo sapiens, HEK-293 cell): We show that mutation of the phosphorylation site Thr-112 causes decreased binding of Bim to the antiapoptotic protein Bcl2 and can increase cell survival.
26. BCL2L11 up-regulates the activity of BAX by binding.
  Evidence (PMID 12242151; Mus musculus): We find short peptides representing the alpha-helical BH3 domains of BID or BIM are capable of inducing oligomerization of BAK and BAX to release cytochrome c.
27. BCL2 (Apoptosis regulator Bcl-2) down-regulates the activity of BAX by binding.
  Evidence (PMID 8183370; Homo sapiens, B-lymphocyte, lymphoma cell): Bcl-2 has the unique oncogenic role of extending cell survival by inhibiting a variety of apoptotic deaths. Bcl-2 exerts its action through heterodimerization with bax.
28. NFKBIA (NF-kappa-B inhibitor alpha) down-regulates the activity of NfKb-p65/p50 (complex) [nuclear factor] by binding.
  Evidence (PMID 1340770; Homo sapiens): Nf-kappa b is an inducible transcription factor comprised of a 50-kd (p50) and a 65-kd (p65) subunit. Induction of nf-kappa b activity, which is a critical event in many signal transduction pathways, involves release from a cytoplasmic inhibitory protein, i kappa b, followed by translocation of the active transcription factor complex into the nucleus. we demonstrate by in vitro and in vivo methods that the recently cloned i kappa b/mad-3 interacts with both the p50 and p65 subunits of nf-kappa b
  Evidence (PMID 9914500; Homo sapiens): In nonstimulated cells, nf-kappab is present in the cytosol where it is complexed to its inhibitor ikappab however, we found that only one of the activities, namely the ikk1/2 complex, exists as a pre-assembled kinase-substrate complex in which the ikks are directly or indirectly associated with several nf-kappab-related and ikappab-related proteins: rela, relb, crel, p100, p105, ikappa balpha, ikappa bbeta and ikappa bepsilon.
29. SOS1 (Son of sevenless homolog 1) up-regulates the activity of NRAS as a guanine nucleotide exchange factor.
  Evidence (PMID 21779497; Homo sapiens): Grb2 binds and activates sos, which then activates ras, and this activates p110 independently of p85.
  Evidence (PMID 11560935; Homo sapiens, neuron): Sos and Ras-GRF are two families of guanine nucleotide exchange factors that activate Ras proteins in cells. Sos proteins are ubiquitously expressed and are activated in response to cell-surface tyrosine kinase stimulation Sos1 and Ras-GRF1 activate the Ras proteins Ha-Ras, N-Ras, and Ki-Ras
30. TRADD (Tumor necrosis factor receptor type 1-associated DEATH domain protein) up-regulates the activity of TRAF2 by binding.
  Evidence (PMID 18621737; Mus musculus, fibrosarcoma cell): The high affinity of the tradd-traf2 interaction is required for efficient suppression of apoptosis upon stimulation of the tumor necrosis factor receptor1 (tnfr1), tnf-receptor-associated death domain (tradd) provides a scaffold for the assembly of complex i at the plasma membrane by binding receptor interacting protein 1 (rip1), tnfreceptor- associated factor 2 ,traf2 these results provide evidence that tradd can serve as an adaptor protein and recruit traf1, traf2, or both to tnfrsf1a. The demonstration that tradd interacts with traf2 and fadd, and can recruit both to tnfrsf1a, suggested that traf2 and fadd may be involved in tnfrsf1a tradd-mediated signaling. That these interactions define two distinct signaling pathways emanating from tradd (figure 9) is supported by the ability of traf2 and fadd to activate nf-kb and induce apoptosis, respectively.
  Evidence (PMID 27383048; Homo sapiens, HEK-293 cell): Upon stimulation with TNFα, TNFR1 recruits TRADD, which provides a scaffold for the assembly of complex I at the plasma membrane by binding with RIP1, TRAF2 and cIAP.
  Evidence (PMID 14585074; Mus musculus): Tradd mediates recruitment of the traf2 adaptor protein
31. PARP1 (Poly [ADP-ribose] polymerase 1) [nuclear factor] down-regulates Apoptosis (phenotype) (indirect).
  Evidence (PMID 11907276; Mus musculus): Caspase-3 cleaves parp-1. During cd95-mediated apoptosis proteolytic inactivation of parp-1 by caspases prevents atp depletion and thereby ensures the execution of the apoptotic process
32. NRAS (GTPase NRas) up-regulates the activity of BRAF by binding.
  Evidence (PMID 21779497; Homo sapiens): The raf family of proteins (raf-1, a-raf, and b-raf) is serine/threonine kinases that bind to the effector region of ras-gtp, thus inducing translocation of the protein to the plasma membrane. Once there, raf proteins are activated and phosphorylated by different protein kinases.
33. TRAF2 (TNF receptor-associated factor 2) up-regulates the activity of MAP3K7 by ubiquitination at Lys158 (ALIHRDLkPPNLLLV).
  Evidence (PMID 20038579; Homo sapiens, HEK-293 cell): Tumor necrosis factor receptor-associated factors 2 and 6 (traf2 and -6) act as the ubiquitin e3 ligases to mediate lys63-linked tak1 polyubiquitination at the lys158 residue in vivo and in vitro. Lys(63)-linked TAK1 polyubiquitination at the Lys(158) residue is required for TAK1-mediated IKK complex recruitment.
34. NfKb-p65/p50 (complex: NFKB1, RELA) [nuclear factor] up-regulates Survival (phenotype) (indirect).
  Evidence (PMID 14585074; Homo sapiens): Activation of the nf-kb pathway regulates a variety of ant-apoptotic factors
35. MAP3K7 (Mitogen-activated protein kinase kinase kinase 7) up-regulates the activity of IKK-complex (complex) by phosphorylation.
  Evidence (PMID 21232017; Homo sapiens): Tak1 become activated and then phosphorilates and activates ikk2 whic in turn now phosphorylates ikba, marking it for k48-ubiquitination and proteasomal degradation.
36. MAP3K7 up-regulates IKK-complex (complex) by phosphorylation.
  Evidence (PMID 11460167; Homo sapiens): Tak1 kinase complex phosphorylates and activates ikk in a manner that depends on traf6 and ubc13-uev1a
37. BRAF (Serine/threonine-protein kinase B-raf) up-regulates MEK1/2 (protein family) by phosphorylation.
  Evidence (PMID 8668348; Homo sapiens): We show that, consequently, b-raf interacts with mek-1 and mek-2 with a better affinity than does c-raf-1, thus strengthening the notion that b-raf is a stronger mek activator than c-raf-l.
38. BRAF up-regulates the activity of MEK1/2 (protein family) by phosphorylation.
  Evidence (PMID 8131746; Mus musculus): Activation of mek family kinases requires phosphorylation of two conserved ser/thr residueserine residues 218 and 222 of human mek1 are the primary sites for phosphorylation by c-raf.
  Evidence (PMID 8413257; in vitro): Raf-1 phosphorylation of MEK activated it, as judged by its ability to stimulate the phosphorylation of myelin basic protein by glutathione S-transferase-ERK1.
39. IKK-complex (complex: IKBKB, CHUK, IKBKG) down-regulates the activity of BAD by phosphorylation at Ser25 (AERGLGPsPAGDGPS).
  Evidence (PMID 23332762; Mus musculus, MEF cell): Ikk phosphorylates bad at serine-26 (ser26) and primes it for inactivation.
40. IKK-complex (complex) down-regulates BAD by phosphorylation.
  Evidence (PMID 23332762; Homo sapiens): Ikk phosphorylates bad at serine-26 (ser26) and primes it for inactivation.
41. IKK-complex (complex) down-regulates FOXO3 [nuclear factor] by phosphorylation at Ser644 (GLDFNFDsLISTQNV).
  Evidence (PMID 15084260; Homo sapiens): Ikappab kinase promotes tumorigenesis through inhibition of forkhead foxo3a. The tnf treatment of ht-29 cells increased ikk-dependent foxo3 ser644 phosphorylation.
42. IKK-complex (complex) destabilizes FOXO3 [nuclear factor] by phosphorylation at Ser644 (GLDFNFDsLISTQNV).
  Evidence (PMID 19188143; Homo sapiens): Ikkbeta phosphorylates foxo3a at ser644. Ikappab kinase (ikk) physically interacts with, phosphorylates, and inhibits foxo3a independent of akt and causes proteolysis of foxo3a via the ub-dependent proteasome pathway
43. IKK-complex (complex) down-regulates NFKBIA by phosphorylation at Ser36 (RHDSGLDsMKDEEYE), Ser32 (LLDDRHDsGLDSMKD).
  Evidence (PMID 9346241; Homo sapiens): We described the purification of a 900 kda protein kinase complex, the ikb kinase (ikk), that phosphorylates ikbalfa and ikbbeta at the sites that mediate their ubiquitination and degradation
  Evidence (PMID 21232017; Homo sapiens): Tak1 become activated and then phosphorilates and activates ikk2 which in turn now phosphorylates ikba, marking it for k48-ubiquitination and proteasomal degradation
44. IKK-complex (complex) destabilizes NFKBIA by phosphorylation at Ser36 (RHDSGLDsMKDEEYE).
  Evidence (PMID 9346241; Homo sapiens, HeLa cell): We described the purification of a 900 kda protein kinase complex, the ikb kinase (ikk), that phosphorylates ikbalfa and ikbbeta at the sites that mediate their ubiquitination and degradation
45. MEK1/2 (protein family: MAP2K2, MAP2K1) up-regulates ERK1/2 (protein family) by phosphorylation.
  Evidence (PMID 11971971; Homo sapiens): Mapk1 is phosphorylated by map2k1/mek1 and map2k2/mek2 on thr-185 and tyr-187 in response to external stimuli like insulin or ngf. Both phosphorylations are required for activity.
46. ERK1/2 (protein family: MAPK3, MAPK1) stabilizes BCL2 by phosphorylation at Ser70 (RDPVARTsPLQTPAA).
  Evidence (PMID 10677502; Chlorocebus aethiops, COS cell): Erk1 and erk2 directly phosphorylate bcl2 exclusively at ser-70.
47. ERK1/2 (protein family) down-regulates BRAF by phosphorylation at Thr401 (STTGLSAtPPASLPG).
  Evidence (PMID 21135229; Homo sapiens): We show that b-raf is a calcineurin substrate;among calcineurin target residues on b-raf is t401, a site of negative feedback phosphorylation by erk1/2. Blocking calcineurin activity in _ cells prevents dephosphorylation of b-raf t401 and decreases b-raf and erk1/2 activities.
48. ERK1/2 (protein family) up-regulates the activity of RPS6KA1 by phosphorylation at Thr359 (DTEFTSRtPKDSPGI), Ser363 (TSRTPKDsPGIPPSA), Ser380 (HQLFRGFsFVATGLM), Thr573 (AENGLLMtPCYTANF), Ser732 (RRVRKLPsTTL), Ser221 (DHEKKAYsFCGTVEY).
  Evidence (PMID 9430688; Chlorocebus aethiops, COS cell): Several lines of evidence indicate that the mapkap-k1 isoforms are also activated by mapks in vivo via the ras-dependent protein kinase cascade that is triggered by growth factors or tumor-promoting phorbol esters, such as phorbol 12-myristate 13-acetate (pma). here we identify six sites in mapkap-k1a that become phosphorylated in transfected cos-1 cells. The inactive form of mapkap-k1a in unstimulated cells is partially phosphorylated at ser222 and ser733. Stimulation with phorbol 12-myristate 13-acetate induces the phosphorylation of thr360, ser364, thr574, and ser381 and increases the phosphorylation of ser222 and ser733.
49. RPS6KA1 (Ribosomal protein S6 kinase alpha-1) down-regulates the activity of BAD by phosphorylation at Ser75 (EIRSRHSsYPAGTED), Ser153 (SWTRVFQsWWDRNLG), Ser118 (GRELRRMsDEFVDSF).
  Evidence (PMID 18246127; Homo sapiens, melanoma cell): To understand the mechanisms underlying B-RAF effects on cell survival we initially analysed the Bcl-2 family protein, Bad, that is phosphorylated by RSK1 at the inhibitory serine-75 residue in a MEK-dependent manner in melanoma cells
  Evidence (PMID 10837486; Homo sapiens, HEK-293 cell): We report here that the phosphorylation of BAD at Ser-155 within the BH3 domain is a second phosphorylation-dependent mechanism that inhibits the death-promoting activity of BAD. Protein kinase A, RSK1, and survival factor signaling stimulate phosphorylation of BAD at Ser-155, blocking the binding of BAD to Bcl-XL. RSK1 phosphorylates BAD at both Ser-112 and Ser-155 and rescues BAD-mediated cell death in a manner dependent upon phosphorylation at both sites.
  Evidence (PMID 10558990; Homo sapiens, HEK-293 cell): The rsks catalyze the phosphorylation of the pro-apoptotic protein bad at serine 112 to promote cell survival.
  Evidence (PMID 10837486; Homo sapiens, HEK-293 cell): Rsk1, and survival factor signaling stimulate phosphorylation of bad at ser-155, blocking the binding of bad to bcl-xl.
50. RPS6KA1 up-regulates the activity of CREB1 [nuclear factor] by phosphorylation at Ser119 (EILSRRPsYRKILND).
  Evidence (PMID 10558990; Homo sapiens): The rsks phosphorylate the trascription factor creb at serine 133 to promote cell survival.
51. CREB1 (Cyclic AMP-responsive element-binding protein 1) [nuclear factor] up-regulates Survival (phenotype) (indirect).
  Evidence (PMID 20660310; Homo sapiens): beta-catenin/CBP-driven transcription is critical for maintenance of an undifferentiated/proliferative state
52. CREB1 [nuclear factor] increases the expression of BCL2 by transcriptional regulation (indirect).
  Evidence (PMID 10753867; Rattus norvegicus, PC-12 cell): Creb activity by akt signaling leads to increased bcl-2 promoter activity and cell survival.
  Evidence (PMID 8816467; Homo sapiens, B-lymphocyte, RAMOS cell): Induction of bcl-2 expression by phosphorylated CREB proteins during B-cell activation and rescue from apoptosis

Genes: AKT1, AKT2, AKT3, BAD, BAX, BCL2, BCL2L11, BRAF, CASP3, CASP7, CASP9, CHUK, CREB1, FOXO1, FOXO3, GRB2, IKBKB, IKBKG, MAP2K1, MAP2K2, MAP3K7, MAPK1, MAPK3, NFKB1, NFKBIA, NRAS, PARP1, RELA, RPS6KA1, SOS1, TNF, TNFRSF1A, TRADD, TRAF2, XIAP